L-Amino-Acids (cpd27352) in ModelSEED biochemistry

formula C2H4NO2R, charge 0; SMILES *[C@H]([NH3+])C(=O)[O-]

Synonyms: L-alpha-amino acid; an L-2-amino-acid; an L-amino acid

MetaCyc L-Amino-Acids

Formed in:
- L-Alanine + 2-Oxo-carboxylates <=> Pyruvate + L-Amino-Acids (rxn19081, EC 2.6.1.12)
- H2O + H+ + N-Acylated-Amino-Acids <=> Carboxylates + L-Amino-Acids (rxn19160, EC 3.5.1.14)
- H2O + O2 + N-Methyl-L-Amino-Acids <=> H2O2 + Formaldehyde + L-Amino-Acids (rxn20236, EC 1.5.3.2)
- Ureidoglycine + 2-Oxo-carboxylates <=> Oxalurate + L-Amino-Acids (rxn22630)
- 5-L-GLUTAMYL-L-AMINO-ACID <=> 5-Oxoproline + L-Amino-Acids (rxn42684, EC 4.3.2.9)
- H2O + Cathepsin-X-Substrates <=> L-Amino-Acids + Peptides-holder (rxn44231, EC 3.4.18.1)
- H2O + Jasmonoyl-Amino-Acid-Conjugates <=> Jasmonic-Acids + L-Amino-Acids (rxn44748)
- H2O + 2 H+ + N-Carbamoyl-L-Amino-Acids <=> CO2 + NH3 + L-Amino-Acids (rxn45460, EC 3.5.1.87)
- H2O + O2 + N-Methyl-L-amino acid <=> H2O2 + Formaldehyde + L-Amino-Acids (rxn47104)
- H2O + Carboxypeptidase-A-Substrates <=> L-Amino-Acids + Peptides-holder (rxn47741, EC 3.4.17.1)
Consumed in:
- ATP + 2 L-Amino-Acids <=> ADP + Phosphate + H+ + L-Aminoacyl-L-Amino-Acids (rxn19005, EC 6.3.2.28)
- L-Amino-Acids <=> D-Amino-Acids (rxn19158, EC 5.1.1.10)
- H2O + NAD + L-Amino-Acids <=> NADH + NH3 + H+ + 2-Oxo-carboxylates (rxn19998, EC 1.4.1.5)
- CPD-187 + L-Amino-Acids <=> 2-Oxo-carboxylates + (2S,4S)-4-amino-2-hydroxy-2-methylpentanedioic acid (rxn41307)
- L-Amino-Acids + (S)-3-acetyloctanal <=> H2O + H+ + 2-Oxo acid + 2-methyl-3-pentyl-4,5-dihydro-3H-pyrrole (rxn41676)
- L-Amino-Acids + 2-keto-5-phospho-3-cis-pentenoate <=> 2-Oxo-carboxylates + 2-amino-5-phosphono-3-pentenoate (rxn43792)
- L-Amino-Acids + 2-keto-4-hydroxy-5-phosphopentanoate <=> 2-Oxo-carboxylates + 2-amino-4-hydroxy-5-phosphonopentanoate (rxn44696)
- ATP + Jasmonic-Acids + L-Amino-Acids <=> PPi + AMP + H+ + Jasmonoyl-Amino-Acid-Conjugates (rxn48210)